Pathway figure: Lens microdissection, RNA isolation, RNA-sequencing, and data analysis
Paper: Differentiation State-Specific Mitochondrial Dynamic Regulatory Networks Are Revealed by Global Transcriptional Analysis of the Developing Chicken Lens. Daniel Chauss, et al. G3 (Bethesda). 2014 Aug;4(8):1515-1527. PMC4132181, F1

Caption: Lens microdissection, RNA isolation, RNA-sequencing, and data analysis. Lens microdissections were performed as described by . Two sets (N = 2) of pooled (n = 100) lens differentiation-state specific fractions were subjected to RNA isolation using Trizol and Illumina directional mRNAseq library preparation performed. High-throughput sequencing using the Illumina GAIIx platform with 35-bp unidirectional reads generated millions of sequencing reads that were processed, aligned by Tophat to Galgal4 and biological replicate based statistical modeling and transcript abundance and identity assembled by cufflinks using the maximum transcript abundance likelihood estimate model described by . Statistical testing was performed using cuffdiff pairwise statistical gene expression analysis. CummeRbund was used to statistically assess data and literature searches were performed to verify expression results. Ontologically based pathway analysis was performed using DAVID and GenoMatix software packages. Gene clustering was performed that placed mitochondrial-associated transcripts into mitochondrial regulation, biogenesis, homeostasis or degradation functional clusters.
